Raloxifene (INN)
KEGG drug D08465
Also called: Eviden (TN); Raxeto (TN)

Properties
- Formula: C28H27NO4S
- Exact mass: 473.1661
- Mol weight: 473.58

Efficacy
- Osteoporosis agent, Selective estrogen receptor modulator (SERM)

Targets
- NR3A (ESR)

Pathways of the targets
- Estrogen signaling pathway (hsa04915)
- Endocrine and other factor-regulated calcium reabsorption (hsa04961)

Class
- Hormonal agent
- DG01619  Estrogen receptor antagonist/modulator
- DG01621  Selective estrogen receptor modulator
- Musculo-skeletal system agent
- DG03232  Osteoporosis agent

Classification
- Anatomical Therapeutic Chemical (ATC) classification > G GENITO URINARY SYSTEM AND SEX HORMONES > G03 SEX HORMONES AND MODULATORS OF THE GENITAL SYSTEM > G03X OTHER SEX HORMONES AND MODULATORS OF THE GENITAL SYSTEM > G03XC Selective estrogen receptor modulators > G03XC01 Raloxifene
- Drug groups > Hormonal agent > DG01619  Estrogen receptor antagonist/modulator > DG01621  Selective estrogen receptor modulator > DG00476  Raloxifene
- Drug groups > Musculo-skeletal system agent > DG03232  Osteoporosis agent > DG00476  Raloxifene
- Target-based classification of drugs > Nuclear receptors > Estrogen like receptors > Estrogen receptor > NR3A (ESR)

Comment
- Benzothiophene derivative
- Same as: C07228
- ATC code: G03XC01
- Chemical structure group: DG00476
- Product (DG00476): D02217<JP/US> D10606<JP>

Cross-references
- CAS: 84449-90-1
- PubChem: 96025151
- ChEBI: 8772
- PDB-CCD: RAL[PDBj]
- LigandBox: D08465
- J-GLOBAL: J22.982B
